A human disease entry

Genes:
* VPS33B (VPS33B late endosome and lysosome associated)
* VIPAR (VPS33B interacting protein, apical-basolateral polarity regulator, spe-39 homolog)

Name of this disease: Arthrogryposis, renal dysfunction, and cholestasis
KEGG disease H00950
Also called: ARC syndrome
Category: Congenital malformation

Arthrogryposis, renal dysfunction and cholestasis (ARC) syndrome is a fatal multisystem disorder that causes neonatal intrahepatic cholestasis. It also exhibits notable clinical variability showing anemia, ichthyosis, and diarrhoea. Mutations in VPS33B have been found in 75% cases of ARC syndrome. Individuals without VPS33B defects have mutations in VIPAR that forms a functional complex with VPS33B.

Classification:
* Human diseases in ICD-11 classification > 05 Endocrine, nutritional or metabolic diseases > Metabolic disorders > Inborn errors of metabolism > 5C58  Inborn errors of porphyrin or heme metabolism

Cross-references:
* ICD-11: 5C58.0Y
* MeSH: C535382
* OMIM: 208085 613404

References:
* Eastham KM et al. ARC syndrome: an expanding range of phenotypes. Arch Dis Child 85:415-20 (2001) doi:10.1136/adc.85.5.415
* Di Rocco M et al. Arthrogryposis, renal dysfunction and cholestasis syndrome: report of five patients from three Italian families. Eur J Pediatr 154:835-9 (1995) PMID:8529684
* Cullinane AR et al. Mutations in VIPAR cause an arthrogryposis, renal dysfunction and cholestasis syndrome phenotype with defects in epithelial polarization. Nat Genet 42:303-12 (2010) doi:10.1038/ng.538
* Jang JY et al. Clinical characteristics and VPS33B mutations in patients with ARC syndrome. J Pediatr Gastroenterol Nutr 48:348-54 (2009) doi:10.1097/MPG.0b013e31817fcb3f
* Bull LN et al. VPS33B mutation with ichthyosis, cholestasis, and renal dysfunction but without arthrogryposis: incomplete ARC syndrome phenotype. J Pediatr 148:269-71 (2006) doi:10.1016/j.jpeds.2005.10.005
